Pathway figure: Activation of STAT4 and its mainly signaling pathway
Paper: STAT4 gene polymorphisms in human diseases. Yan Xia, et al. Front Immunol. 2024;15(NA). PMC11578735, F1
Automatic matches of the figure's words to Homo sapiens gene names (unchecked): IL12A, IL12B, MAP2K6, CRK, MAPK14, MAPK1, AIMP2, GRAP2, AHSA1, POLDIP2, MAPK11, MAPK12, MAPK13, IL37, IL23A, JAK1, JAK2, JAK3, TYK2, SOAT1, STAT1, STAT2, STAT3, STAT4, STAT6, STAT5A, STAT5B

Caption: The activation of STAT4 and its mainly signaling pathway. JAK, Janus kinase; TYK2, Tyrosine kinase 2; STAT*, Signal transducer and activator of transcription 4 or other STAT; MKK6, MAP kinase kinase 6
